Verapamil
Brachionus koreanus, Comparative Toxicogenomics Database, MeSH D014700

Effects on cell and tissue processes:
- Verapamil inhibits the reaction [[alachlor results in increased positive regulation of transporter activity] which results in increased ABC-type xenobiotic transporter activity], in Body Regions (PMID 29306793)
- Verapamil inhibits the reaction [[Chlorpyrifos results in increased positive regulation of transporter activity] which results in increased ABC-type xenobiotic transporter activity], in Body Regions (PMID 29306793)
- Verapamil inhibits the reaction [[Endosulfan results in increased positive regulation of transporter activity] which results in increased ABC-type xenobiotic transporter activity], in Body Regions (PMID 29306793)
- Verapamil inhibits the reaction [[molinate results in increased positive regulation of transporter activity] which results in increased ABC-type xenobiotic transporter activity], in Body Regions (PMID 29306793)
- [alachlor co-treated with Verapamil] results in decreased multi-organism reproductive process (PMID 29306793)
- [Chlorpyrifos co-treated with Verapamil] results in decreased multi-organism reproductive process (PMID 29306793)
- [Endosulfan co-treated with Verapamil] results in decreased multi-organism reproductive process (PMID 29306793)
- Verapamil promotes the reaction [molinate results in decreased multi-organism reproductive process] (PMID 29306793)
- Verapamil inhibits the reaction [alachlor results in increased positive regulation of transporter activity], in Body Regions (PMID 29306793)
- Verapamil inhibits the reaction [Chlorpyrifos results in increased positive regulation of transporter activity], in Body Regions (PMID 29306793)
- Verapamil inhibits the reaction [Endosulfan results in increased positive regulation of transporter activity], in Body Regions (PMID 29306793)
- Verapamil inhibits the reaction [molinate results in increased positive regulation of transporter activity], in Body Regions (PMID 29306793)
